Fbxo22 (MGI:MGI:1926014)
GO-CAM causal activity model. Organism: Mus musculus.

Annotated activities:
- Fbxo22 acts causally upstream of or within protein polyubiquitination (input Myod1) [direct assay: PMID 19319192]
- Fbxo22 acts causally upstream of or within regulation of myotube differentiation [mutant phenotype: PMID 19319192]
- Fbxo22 acts causally upstream of or within cellular response to starvation [direct assay: PMID 19319192]
- Fbxo22 acts causally upstream of or within positive regulation of ubiquitin-dependent protein catabolic process [mutant phenotype: PMID 19319192]
- Fbxo22 acts causally upstream of or within regulation of skeletal muscle fiber development (occurs in myotube) [mutant phenotype: PMID 19319192]
- Fbxo22 acts causally upstream of or within positive regulation of proteasomal ubiquitin-dependent protein catabolic process [mutant phenotype: PMID 19319192]
- Fbxo22 acts causally upstream of or within nucleocytoplasmic transport [direct assay: PMID 19319192]
- Fbxo22 has protein binding; input Myog [physical interaction: PMID 19319192]
Other statements:
- Fbxo22 (located in cytoplasm) [direct assay: PMID 19319192]
- Fbxo22 (located in nucleus) [direct assay: PMID 19319192]